Candidate Homo sapiens genes, from OCR of the figure and alias matching: SAT1, SAT2, ARX

Caption: Conceptual model of cellular processes within Tv. jannaschii ALM2T and Tv. thiocyanoxidans ARh2T under As(III) stress. The section numbers correspond to the subgroups in the Results and Discussion section: (1) Arsenic influx into the cell, (2) Arsenic metabolism and detoxification, (3) Response to oxidative damage by arsenite, (4) Sulfur metabolism, and (5) Recombination and energy generation. Upregulated genes are colored in orange and downregulated genes in turquoise. Cyt bc1, cytochrome bc1; cyt c, cytochrome c; cyt c ox, cytochrome c oxidase; As(S), thioarsenate; Hp, hypothetical protein. Locus tags and differential expression values are listed in .
Paper: Transcriptomic Analysis of Two Thioalkalivibrio Species Under Arsenite Stress Revealed a Potential Candidate Gene for an Alternative Arsenite Oxidation Pathway. Anne-Catherine Ahn, et al. Front Microbiol. 2019;10:1514. PMC6620896, F3
Pathway figure: Conceptual model of cellular processes within Tv
